Curated chemical-gene interactions, Comparative Toxicogenomics Database
Organism: organism not stated

The compound results in increased activity of protein:
- PARP1 (PMID 17430113)

Compound: peroxynitric acid (MeSH C039642)
